YSR3 (Dihydrosphingosine 1-phosphate phosphatase YSR3, P23501), Saccharomyces cerevisiae S288c

Lipid metabolism enzyme curated in SwissLipids (SLP:000000933). Curated reactions: 1.

- H2O + sphinganine 1-phosphate => octadecasphinganine + phosphate [RHEA:27515]